PHOSPHO-KDPD (cpd29508) in ModelSEED biochemistry

Formed in:
- ATP + KDPD-MONOMER <=> ADP + PHOSPHO-KDPD (rxn27958)
Consumed in:
- KDPE-MONOMER + PHOSPHO-KDPD <=> CPLX0-7795 + KDPD-MONOMER (rxn28762)